PPP1R14C: pathway-derived functional interactions
Reactome functional interaction network. Organism: Homo sapiens.

PPP1R14C is acted on by [activation] ILK.